Activation of NOD1 and NOD2 in the development of liver injury and cancer
Activation of NOD1 and NOD2 in the development of liver injury and cancer. Naoya Omaru, et al. Front Immunol. 2022;13:1004439. PMC9577175, F1

Signaling pathways of NOD1 and NOD2 leading to the development of liver injury. Nucleotide-binding oligomerization domain 1 (NOD1) and NOD2 detect muropeptides derived from the intestinal bacteria and endoplasmic reticulum (ER) stress. Activation of NOD1 and NOD2 leads to the polyubiquitination of receptor-interacting serine/threonine protein kinase 2 (RIPK2). Polyubiquitination of RIPK2 requires molecular interactions between RIPK2 and E3 ligases, including X-linked inhibitor of apoptosis (XIAP), cellular inhibitor of apoptosis proteins (cIAPs), and TNF-receptor associated factor 6 (TRAF6). A20 and MYSM1 remove polyubiquitin chains from RIPK2. Activation of RIPK2 induces the production of TNF-α and IL-6 through the nuclear translocation of NF-κB subunits and activation of the mitogen-activated protein kinase (MAPK) pathway and thereby promotes the development of liver injury.

Candidate Homo sapiens genes, from OCR of the figure and alias matching: NOD1, RIPK2, NOD2, MYSM1, XIAP, TRAF6
